ZNF79: pathway-derived functional interactions
Reactome functional interaction network. Organism: Homo sapiens.

- ZNF79 is acted on by [expression control] TAL1.